Relations of Homo sapiens CHST4 in Recon X, through Pathway Commons
Pathway Commons derived these pairs by rule from the database's reactions. Any PMIDs belong to those reactions, and may not test the pair.

CHST4 catalyses a step that follows the step catalysed by B3GNT2 [PMID 9405606, 9722682, 10330415, 10491328, 10747980, 10913333 and 8 more]; B3GNT3 [PMID 9405606, 9722682, 10330415, 10491328, 10747980, 10913333 and 8 more]; B3GNT4 [PMID 9405606, 9722682, 10330415, 10491328, 10747980, 10913333 and 8 more]; B3GNT7 [PMID 9405606, 9722682, 10330415, 10491328, 10747980, 10913333 and 8 more]; B3GNT8 [PMID 9405606, 9722682, 10330415, 10491328, 10747980, 10913333 and 8 more]; B3GNTL1 [PMID 9405606, 9722682, 10330415, 10491328, 10747980, 10913333 and 8 more]; B4GAT1 [PMID 9405606, 9722682, 10330415, 10491328, 10747980, 10913333 and 8 more]; SLC35B2 [PMID 8619989, 9722682, 10330415, 10491328, 10913333, 11278593 and 4 more].
CHST4 catalyses a step that precedes the step catalysed by B4GALT1 [PMID 1903938, 3094506, 3144273, 9405390, 9435216, 9722682 and 8 more]; B4GALT5 [PMID 1903938, 3094506, 3144273, 9405390, 9435216, 9722682 and 8 more].
CHST4 controls consumption of 3'-phosphonato-5'-adenylyl sulfate(4-) [PMID 9722682, 10330415, 10491328, 10913333, 11278593, 12403612 and 1 more].
CHST4 controls production of adenosine 3',5'-bismonophosphate(4-) [PMID 9722682, 10330415, 10491328, 10913333, 11278593, 12403612 and 1 more].